(2E)-4-guanidino-2-methyl-but-2-enoyl-[CyrB PKS] (cpd48750) in ModelSEED biochemistry

formula C20H36N6O9PR2S, charge 1; SMILES *[NH2+][C@@H](COP(=O)([O-])OCC(C)(C)[C@@H](O)C(=O)NCCC(=O)NCCSC(=O)/C(C)=C/C[NH+]=C(N)N)C(*)=O

MetaCyc Guanidino-2-methyl-but-2-enoyl-CyrB

Formed in:
- NADPH + S-Adenosyl-L-methionine + H+ + Malonyl-CoA + guanidinoacetyl-[polyketide synthase] <=> H2O + NADP + CoA + CO2 + S-Adenosyl-homocysteine + (2E)-4-guanidino-2-methyl-but-2-enoyl-[CyrB PKS] (rxn58052)
Consumed in:
- 3 NADPH + 7 H+ + 4 Malonyl-CoA + (2E)-4-guanidino-2-methyl-but-2-enoyl-[CyrB PKS] <=> 2 H2O + 3 NADP + 4 CoA + 4 CO2 + (4E,6E,9S,10E)-12-guanidino-9-hydroxy-10-methyl-3-oxododeca-4,6,10-trienoyl-[CyrF PKS] (rxn57718)